7,8-dihydropterin-6-ylmethyl-1-(4-aminophenyl)-1-deoxy-D-ribitol (cpd15845) in ModelSEED biochemistry

formula C18H24N6O5, charge 0, mass 404.0

BiGG dhadr

Formed in:
- H2O + 7,8-dihydropterin-6-ylmethyl-1-(4-aminophenyl)-1-deoxy-D-ribitol 5'-phosphate <=> Phosphate + 7,8-dihydropterin-6-ylmethyl-1-(4-aminophenyl)-1-deoxy-D-ribitol (rxn10545)
Consumed in:
- PRPP + 7,8-dihydropterin-6-ylmethyl-1-(4-aminophenyl)-1-deoxy-D-ribitol <=> PPi + 7,8-dihydropterin-6-ylmethyl-1-(4-aminophenyl)-1-deoxy-5-[1-A-D-ribofuranosyl 5'-phosphate]-D-ribitol (rxn10546)